iSSON_1240: Cysteine Metabolism
Organism: Shigella sonnei Ss046
14 reactions and 24 genes.

1. Alanyl aminopeptidase (cys-gly) (AMPTASECG), EC 3.4.11.2, 3.4.13.18, 3.4.11.23, 3.4.11.1, 3.4.13.-
   Cys Gly + H2O -> L-Cysteine + Glycine  (cytosol)
   Genes: pepD or pepN or pepA or pepB

2. Cysteine Desulfhydrase (CYSDS), EC 4.4.1.28, 4.4.1.8, 4.4.1.1
   L-Cysteine + H2O -> Hydrogen sulfide + Ammonium + Pyruvate  (cytosol)
   Genes: metC

3. Cysteine synthase (CYSS), EC 2.5.1.47, 2.5.1.65
   O-Acetyl-L-serine + Hydrogen sulfide -> Acetate + L-Cysteine + H+  (cytosol)
   Genes: cysK or cysM

4. D-cysteine desulfhydrase (CYSDDS), EC 4.4.1.15
   D-Cysteine + H2O -> Hydrogen sulfide + Ammonium + Pyruvate  (cytosol)
   Genes: yedO

5. L-cysteine sulfinic acid desulfurase (CYSSADS), EC 4.1.1.12, 4.4.1.1
   3-Sulfino-L-alanine + 2 H+ -> L-Alanine + Sulfur dioxide  (cytosol)
   Genes: SSON_2967

6. 3-mercaptopyruvate sulfurtransferase (MCPST), EC 2.8.1.2
   Hydrogen cyanide + Mercaptopyruvate -> H+ + Pyruvate + Thiocyanate  (cytosol)
   Genes: sseA

7. Sulfate adenyltransferase (SADT2), EC 2.7.7.4
   ATP + GTP + H2O + Sulfate -> Adenosine 5'-phosphosulfate + GDP + Phosphate + Diphosphate  (cytosol)
   Genes: cysN and cysD

8. Adenylyl-sulfate kinase (ADSK), EC 2.7.1.25
   Adenosine 5'-phosphosulfate + ATP -> ADP + H+ + 3'-Phosphoadenylyl sulfate  (cytosol)
   Genes: cysC

9. Phosphoadenylyl-sulfate reductase (thioredoxin) (PAPSR), EC 1.8.4.8
   3'-Phosphoadenylyl sulfate + Reduced thioredoxin -> 2 H+ + Adenosine 3',5'-bisphosphate + Sulfite + Oxidized thioredoxin  (cytosol)
   Genes: (cysH and trxC) or (cysH and trxA)

10. 3',5'-bisphosphate nucleotidase (BPNT), EC 3.1.3.7, 3.1.3.97
   H2O + Adenosine 3',5'-bisphosphate -> AMP + Phosphate  (cytosol)
   Genes: cysQ

11. Sulfite reductase (NADPH2) (SULR), EC 1.8.1.2
   5 H+ + 3 NADPH + Sulfite -> 3 H2O + Hydrogen sulfide + 3 NADP+  (cytosol)
   Genes: cysI and cysJ

12. Phosphoadenylyl-sulfate reductase (glutaredoxin) (PAPSR2), EC 1.8.4.8
   Glutaredoxin (reduced) + 3'-Phosphoadenylyl sulfate -> Glutaredoxin (oxidized) + 2 H+ + Adenosine 3',5'-bisphosphate + Sulfite  (cytosol)
   Genes: (cysH and grxA) or (cysH and grxB) or (cysH and ydhD) or (cysH and grxC)

13. Serine O-acetyltransferase (SERAT), EC 2.3.1.30
   Acetyl-CoA + L-Serine <-> O-Acetyl-L-serine + CoA  (cytosol)
   Genes: cysE

14. S-sulfo-L-cysteine sulfite lyase (SCYSSL)
   2 Reduced glutathione + S-Sulfo-L-cysteine -> L-Cysteine + Oxidized glutathione + H+ + Sulfite  (cytosol)